Aroclors (part 1 of 3)
Gadus morhua, Comparative Toxicogenomics Database, MeSH D001140

Interactions in context:
- [Aroclors co-treated with Hydrocarbons, Chlorinated co-treated with Hexachlorocyclohexane co-treated with Toxaphene co-treated with Chlordan] results in increased expression of AACS mRNA (PMID 37528559)
- [Aroclors co-treated with Hydrocarbons, Chlorinated co-treated with Hexachlorocyclohexane co-treated with Toxaphene co-treated with Chlordan] results in increased expression of AAMP mRNA (PMID 37528559)
- [Aroclors co-treated with Hydrocarbons, Chlorinated co-treated with Hexachlorocyclohexane co-treated with Toxaphene co-treated with Chlordan] results in increased expression of AAR2 mRNA (PMID 37528559)
- [Aroclors co-treated with Hydrocarbons, Chlorinated co-treated with Hexachlorocyclohexane co-treated with Toxaphene co-treated with Chlordan] results in increased expression of ABCA1B mRNA (PMID 37528559)
- [Aroclors co-treated with Hydrocarbons, Chlorinated co-treated with Hexachlorocyclohexane co-treated with Toxaphene co-treated with Chlordan] results in increased expression of ABCF1 mRNA (PMID 37528559)
- [Aroclors co-treated with Hydrocarbons, Chlorinated co-treated with Hexachlorocyclohexane co-treated with Toxaphene co-treated with Chlordan] results in decreased expression of ACACB mRNA (PMID 37528559)
- [Aroclors co-treated with Hydrocarbons, Chlorinated co-treated with Hexachlorocyclohexane co-treated with Toxaphene co-treated with Chlordan] results in increased expression of ACAD9 mRNA (PMID 37528559)
- [Aroclors co-treated with Hydrocarbons, Chlorinated co-treated with Hexachlorocyclohexane co-treated with Toxaphene co-treated with Chlordan] results in increased expression of ADPGK2 mRNA (PMID 37528559)
- [Aroclors co-treated with Hydrocarbons, Chlorinated co-treated with Hexachlorocyclohexane co-treated with Toxaphene co-treated with Chlordan] results in increased expression of AHSA1B mRNA (PMID 37528559)
- [Aroclors co-treated with Hydrocarbons, Chlorinated co-treated with Hexachlorocyclohexane co-treated with Toxaphene co-treated with Chlordan] results in increased expression of AKTIP mRNA (PMID 37528559)
- [Aroclors co-treated with Hydrocarbons, Chlorinated co-treated with Hexachlorocyclohexane co-treated with Toxaphene co-treated with Chlordan] results in increased expression of ALG5 mRNA (PMID 37528559)
- [Aroclors co-treated with Hydrocarbons, Chlorinated co-treated with Hexachlorocyclohexane co-treated with Toxaphene co-treated with Chlordan] results in decreased expression of AMACR mRNA (PMID 37528559)
- [Aroclors co-treated with Hydrocarbons, Chlorinated co-treated with Hexachlorocyclohexane co-treated with Toxaphene co-treated with Chlordan] results in decreased expression of ANKS3 mRNA (PMID 37528559)
- [Aroclors co-treated with Hydrocarbons, Chlorinated co-treated with Hexachlorocyclohexane co-treated with Toxaphene co-treated with Chlordan] results in increased expression of AP3B1A mRNA (PMID 37528559)
- [Aroclors co-treated with Hydrocarbons, Chlorinated co-treated with Hexachlorocyclohexane co-treated with Toxaphene co-treated with Chlordan] results in increased expression of AP3M2 mRNA (PMID 37528559)
- [Aroclors co-treated with Hydrocarbons, Chlorinated co-treated with Hexachlorocyclohexane co-treated with Toxaphene co-treated with Chlordan] results in increased expression of AP3S1 mRNA (PMID 37528559)
- [Aroclors co-treated with Hydrocarbons, Chlorinated co-treated with Hexachlorocyclohexane co-treated with Toxaphene co-treated with Chlordan] results in increased expression of APH1B mRNA (PMID 37528559)
- [Aroclors co-treated with Hydrocarbons, Chlorinated co-treated with Hexachlorocyclohexane co-treated with Toxaphene co-treated with Chlordan] results in decreased expression of APLNRA mRNA (PMID 37528559)
- [Aroclors co-treated with Hydrocarbons, Chlorinated co-treated with Hexachlorocyclohexane co-treated with Toxaphene co-treated with Chlordan] results in increased expression of ARCN1B mRNA (PMID 37528559)
- [Aroclors co-treated with Hydrocarbons, Chlorinated co-treated with Hexachlorocyclohexane co-treated with Toxaphene co-treated with Chlordan] results in decreased expression of ARFIP1 mRNA (PMID 37528559)
- [Aroclors co-treated with Hydrocarbons, Chlorinated co-treated with Hexachlorocyclohexane co-treated with Toxaphene co-treated with Chlordan] results in decreased expression of ARHGEF11 mRNA (PMID 37528559)
- [Aroclors co-treated with Hydrocarbons, Chlorinated co-treated with Hexachlorocyclohexane co-treated with Toxaphene co-treated with Chlordan] results in increased expression of ARL8BA mRNA (PMID 37528559)
- [Aroclors co-treated with Hydrocarbons, Chlorinated co-treated with Hexachlorocyclohexane co-treated with Toxaphene co-treated with Chlordan] results in increased expression of ASAH1B mRNA (PMID 37528559)
- [Aroclors co-treated with Hydrocarbons, Chlorinated co-treated with Hexachlorocyclohexane co-treated with Toxaphene co-treated with Chlordan] results in increased expression of ASCC3 mRNA (PMID 37528559)
- [Aroclors co-treated with Hydrocarbons, Chlorinated co-treated with Hexachlorocyclohexane co-treated with Toxaphene co-treated with Chlordan] results in increased expression of ASNS mRNA (PMID 37528559)
- [Aroclors co-treated with Hydrocarbons, Chlorinated co-treated with Hexachlorocyclohexane co-treated with Toxaphene co-treated with Chlordan] results in increased expression of ATAD3 mRNA (PMID 37528559)
- [Aroclors co-treated with Hydrocarbons, Chlorinated co-treated with Hexachlorocyclohexane co-treated with Toxaphene co-treated with Chlordan] results in increased expression of ATP11C mRNA (PMID 37528559)
- [Aroclors co-treated with Hydrocarbons, Chlorinated co-treated with Hexachlorocyclohexane co-treated with Toxaphene co-treated with Chlordan] results in increased expression of ATP13A1 mRNA (PMID 37528559)
- [Aroclors co-treated with Hydrocarbons, Chlorinated co-treated with Hexachlorocyclohexane co-treated with Toxaphene co-treated with Chlordan] results in increased expression of ATP2A2B mRNA (PMID 37528559)
- [Aroclors co-treated with Hydrocarbons, Chlorinated co-treated with Hexachlorocyclohexane co-treated with Toxaphene co-treated with Chlordan] results in increased expression of ATP6AP2 mRNA (PMID 37528559)
- [Aroclors co-treated with Hydrocarbons, Chlorinated co-treated with Hexachlorocyclohexane co-treated with Toxaphene co-treated with Chlordan] results in increased expression of ATP6V0B mRNA (PMID 37528559)
- [Aroclors co-treated with Hydrocarbons, Chlorinated co-treated with Hexachlorocyclohexane co-treated with Toxaphene co-treated with Chlordan] results in increased expression of ATP6V1AB mRNA (PMID 37528559)
- [Aroclors co-treated with Hydrocarbons, Chlorinated co-treated with Hexachlorocyclohexane co-treated with Toxaphene co-treated with Chlordan] results in increased expression of ATP6V1BA mRNA (PMID 37528559)
- [Aroclors co-treated with Hydrocarbons, Chlorinated co-treated with Hexachlorocyclohexane co-treated with Toxaphene co-treated with Chlordan] results in decreased expression of ATXN2 mRNA (PMID 37528559)
- [Aroclors co-treated with Hydrocarbons, Chlorinated co-treated with Hexachlorocyclohexane co-treated with Toxaphene co-treated with Chlordan] results in increased expression of BACE2 mRNA (PMID 37528559)
- [Aroclors co-treated with Hydrocarbons, Chlorinated co-treated with Hexachlorocyclohexane co-treated with Toxaphene co-treated with Chlordan] results in increased expression of BCAS2 mRNA (PMID 37528559)
- [Aroclors co-treated with Hydrocarbons, Chlorinated co-treated with Hexachlorocyclohexane co-treated with Toxaphene co-treated with Chlordan] results in increased expression of BMS1 mRNA (PMID 37528559)
- [Aroclors co-treated with Hydrocarbons, Chlorinated co-treated with Hexachlorocyclohexane co-treated with Toxaphene co-treated with Chlordan] results in decreased expression of BRF1B mRNA (PMID 37528559)
- [Aroclors co-treated with Hydrocarbons, Chlorinated co-treated with Hexachlorocyclohexane co-treated with Toxaphene co-treated with Chlordan] results in increased expression of BRI3BP mRNA (PMID 37528559)
- [Aroclors co-treated with Hydrocarbons, Chlorinated co-treated with Hexachlorocyclohexane co-treated with Toxaphene co-treated with Chlordan] results in increased expression of C1QBP mRNA (PMID 37528559)
- [Aroclors co-treated with Hydrocarbons, Chlorinated co-treated with Hexachlorocyclohexane co-treated with Toxaphene co-treated with Chlordan] results in decreased expression of C6 mRNA (PMID 37528559)
- [Aroclors co-treated with Hydrocarbons, Chlorinated co-treated with Hexachlorocyclohexane co-treated with Toxaphene co-treated with Chlordan] results in increased expression of CALR mRNA (PMID 37528559)
- [Aroclors co-treated with Hydrocarbons, Chlorinated co-treated with Hexachlorocyclohexane co-treated with Toxaphene co-treated with Chlordan] results in increased expression of CALR3A mRNA (PMID 37528559)
- [Aroclors co-treated with Hydrocarbons, Chlorinated co-treated with Hexachlorocyclohexane co-treated with Toxaphene co-treated with Chlordan] results in increased expression of CALR3B mRNA (PMID 37528559)
- [Aroclors co-treated with Hydrocarbons, Chlorinated co-treated with Hexachlorocyclohexane co-treated with Toxaphene co-treated with Chlordan] results in increased expression of CANX mRNA (PMID 37528559)
- [Aroclors co-treated with Hydrocarbons, Chlorinated co-treated with Hexachlorocyclohexane co-treated with Toxaphene co-treated with Chlordan] results in increased expression of CAP2 mRNA (PMID 37528559)
- [Aroclors co-treated with Hydrocarbons, Chlorinated co-treated with Hexachlorocyclohexane co-treated with Toxaphene co-treated with Chlordan] results in increased expression of CARM1 mRNA (PMID 37528559)
- [Aroclors co-treated with Hydrocarbons, Chlorinated co-treated with Hexachlorocyclohexane co-treated with Toxaphene co-treated with Chlordan] results in increased expression of CARS1 mRNA (PMID 37528559)
- [Aroclors co-treated with Hydrocarbons, Chlorinated co-treated with Hexachlorocyclohexane co-treated with Toxaphene co-treated with Chlordan] results in decreased expression of CASPA mRNA (PMID 37528559)
- [Aroclors co-treated with Hydrocarbons, Chlorinated co-treated with Hexachlorocyclohexane co-treated with Toxaphene co-treated with Chlordan] results in increased expression of CCDC25 mRNA (PMID 37528559)
- [Aroclors co-treated with Hydrocarbons, Chlorinated co-treated with Hexachlorocyclohexane co-treated with Toxaphene co-treated with Chlordan] results in increased expression of CCDC43 mRNA (PMID 37528559)
- [Aroclors co-treated with Hydrocarbons, Chlorinated co-treated with Hexachlorocyclohexane co-treated with Toxaphene co-treated with Chlordan] results in decreased expression of CCNL1A mRNA (PMID 37528559)
- [Aroclors co-treated with Hydrocarbons, Chlorinated co-treated with Hexachlorocyclohexane co-treated with Toxaphene co-treated with Chlordan] results in increased expression of CCT2 mRNA (PMID 37528559)
- [Aroclors co-treated with Hydrocarbons, Chlorinated co-treated with Hexachlorocyclohexane co-treated with Toxaphene co-treated with Chlordan] results in increased expression of CCT6A mRNA (PMID 37528559)
- [Aroclors co-treated with Hydrocarbons, Chlorinated co-treated with Hexachlorocyclohexane co-treated with Toxaphene co-treated with Chlordan] results in increased expression of CCT8 mRNA (PMID 37528559)
- [Aroclors co-treated with Hydrocarbons, Chlorinated co-treated with Hexachlorocyclohexane co-treated with Toxaphene co-treated with Chlordan] results in increased expression of CELA1 mRNA (PMID 37528559)
- [Aroclors co-treated with Hydrocarbons, Chlorinated co-treated with Hexachlorocyclohexane co-treated with Toxaphene co-treated with Chlordan] results in decreased expression of CFAP410 mRNA (PMID 37528559)
- [Aroclors co-treated with Hydrocarbons, Chlorinated co-treated with Hexachlorocyclohexane co-treated with Toxaphene co-treated with Chlordan] results in decreased expression of CGNL1 mRNA (PMID 37528559)
- [Aroclors co-treated with Hydrocarbons, Chlorinated co-treated with Hexachlorocyclohexane co-treated with Toxaphene co-treated with Chlordan] results in increased expression of CHKB mRNA (PMID 37528559)
- [Aroclors co-treated with Hydrocarbons, Chlorinated co-treated with Hexachlorocyclohexane co-treated with Toxaphene co-treated with Chlordan] results in decreased expression of CLASRP mRNA (PMID 37528559)
- [Aroclors co-treated with Hydrocarbons, Chlorinated co-treated with Hexachlorocyclohexane co-treated with Toxaphene co-treated with Chlordan] results in increased expression of CLGN mRNA (PMID 37528559)
- [Aroclors co-treated with Hydrocarbons, Chlorinated co-treated with Hexachlorocyclohexane co-treated with Toxaphene co-treated with Chlordan] results in decreased expression of CLK2A mRNA (PMID 37528559)
- [Aroclors co-treated with Hydrocarbons, Chlorinated co-treated with Hexachlorocyclohexane co-treated with Toxaphene co-treated with Chlordan] results in increased expression of CLPTM1L mRNA (PMID 37528559)
- [Aroclors co-treated with Hydrocarbons, Chlorinated co-treated with Hexachlorocyclohexane co-treated with Toxaphene co-treated with Chlordan] results in increased expression of CLTB mRNA (PMID 37528559)
- [Aroclors co-treated with Hydrocarbons, Chlorinated co-treated with Hexachlorocyclohexane co-treated with Toxaphene co-treated with Chlordan] results in increased expression of CMPK mRNA (PMID 37528559)
- [Aroclors co-treated with Hydrocarbons, Chlorinated co-treated with Hexachlorocyclohexane co-treated with Toxaphene co-treated with Chlordan] results in increased expression of COPB1 mRNA (PMID 37528559)
- [Aroclors co-treated with Hydrocarbons, Chlorinated co-treated with Hexachlorocyclohexane co-treated with Toxaphene co-treated with Chlordan] results in increased expression of COPB2 mRNA (PMID 37528559)
- [Aroclors co-treated with Hydrocarbons, Chlorinated co-treated with Hexachlorocyclohexane co-treated with Toxaphene co-treated with Chlordan] results in increased expression of CPA4 mRNA (PMID 37528559)
- [Aroclors co-treated with Hydrocarbons, Chlorinated co-treated with Hexachlorocyclohexane co-treated with Toxaphene co-treated with Chlordan] results in increased expression of CPA5 mRNA (PMID 37528559)
- [Aroclors co-treated with Hydrocarbons, Chlorinated co-treated with Hexachlorocyclohexane co-treated with Toxaphene co-treated with Chlordan] results in increased expression of CPB1 mRNA (PMID 37528559)
- [Aroclors co-treated with Hydrocarbons, Chlorinated co-treated with Hexachlorocyclohexane co-treated with Toxaphene co-treated with Chlordan] results in decreased expression of CPEB1B mRNA (PMID 37528559)
- [Aroclors co-treated with Hydrocarbons, Chlorinated co-treated with Hexachlorocyclohexane co-treated with Toxaphene co-treated with Chlordan] results in decreased expression of CPT1A2B mRNA (PMID 37528559)
- [Aroclors co-treated with Hydrocarbons, Chlorinated co-treated with Hexachlorocyclohexane co-treated with Toxaphene co-treated with Chlordan] results in increased expression of CRELD2 mRNA (PMID 37528559)
- [Aroclors co-treated with Hydrocarbons, Chlorinated co-treated with Hexachlorocyclohexane co-treated with Toxaphene co-treated with Chlordan] results in increased expression of CSNK1A1 mRNA (PMID 37528559)
- [Aroclors co-treated with Hydrocarbons, Chlorinated co-treated with Hexachlorocyclohexane co-treated with Toxaphene co-treated with Chlordan] results in increased expression of CTPS1B mRNA (PMID 37528559)
- [Aroclors co-treated with Hydrocarbons, Chlorinated co-treated with Hexachlorocyclohexane co-treated with Toxaphene co-treated with Chlordan] results in decreased expression of DAPL1 mRNA (PMID 37528559)
- [Aroclors co-treated with Hydrocarbons, Chlorinated co-treated with Hexachlorocyclohexane co-treated with Toxaphene co-treated with Chlordan] results in decreased expression of DCAF15 mRNA (PMID 37528559)
- [Aroclors co-treated with Hydrocarbons, Chlorinated co-treated with Hexachlorocyclohexane co-treated with Toxaphene co-treated with Chlordan] results in increased expression of DCTN2 mRNA (PMID 37528559)
- [Aroclors co-treated with Hydrocarbons, Chlorinated co-treated with Hexachlorocyclohexane co-treated with Toxaphene co-treated with Chlordan] results in decreased expression of DCXR mRNA (PMID 37528559)
- [Aroclors co-treated with Hydrocarbons, Chlorinated co-treated with Hexachlorocyclohexane co-treated with Toxaphene co-treated with Chlordan] results in increased expression of DDAH2 mRNA (PMID 37528559)
- [Aroclors co-treated with Hydrocarbons, Chlorinated co-treated with Hexachlorocyclohexane co-treated with Toxaphene co-treated with Chlordan] results in increased expression of DDX1 mRNA (PMID 37528559)
- [Aroclors co-treated with Hydrocarbons, Chlorinated co-treated with Hexachlorocyclohexane co-treated with Toxaphene co-treated with Chlordan] results in increased expression of DDX23 mRNA (PMID 37528559)
- [Aroclors co-treated with Hydrocarbons, Chlorinated co-treated with Hexachlorocyclohexane co-treated with Toxaphene co-treated with Chlordan] results in decreased expression of DDX42 mRNA (PMID 37528559)
- [Aroclors co-treated with Hydrocarbons, Chlorinated co-treated with Hexachlorocyclohexane co-treated with Toxaphene co-treated with Chlordan] results in decreased expression of DEPDC5 mRNA (PMID 37528559)
- [Aroclors co-treated with Hydrocarbons, Chlorinated co-treated with Hexachlorocyclohexane co-treated with Toxaphene co-treated with Chlordan] results in increased expression of DHRS11A mRNA (PMID 37528559)
- [Aroclors co-treated with Hydrocarbons, Chlorinated co-treated with Hexachlorocyclohexane co-treated with Toxaphene co-treated with Chlordan] results in increased expression of DIS3 mRNA (PMID 37528559)
- [Aroclors co-treated with Hydrocarbons, Chlorinated co-treated with Hexachlorocyclohexane co-treated with Toxaphene co-treated with Chlordan] results in increased expression of DNAJB11 mRNA (PMID 37528559)
- [Aroclors co-treated with Hydrocarbons, Chlorinated co-treated with Hexachlorocyclohexane co-treated with Toxaphene co-treated with Chlordan] results in increased expression of DNAJC11A mRNA (PMID 37528559)
- [Aroclors co-treated with Hydrocarbons, Chlorinated co-treated with Hexachlorocyclohexane co-treated with Toxaphene co-treated with Chlordan] results in decreased expression of DOCK10 mRNA (PMID 37528559)
- [Aroclors co-treated with Hydrocarbons, Chlorinated co-treated with Hexachlorocyclohexane co-treated with Toxaphene co-treated with Chlordan] results in decreased expression of DPEP2 mRNA (PMID 37528559)
- [Aroclors co-treated with Hydrocarbons, Chlorinated co-treated with Hexachlorocyclohexane co-treated with Toxaphene co-treated with Chlordan] results in increased expression of DYNC1H1 mRNA (PMID 37528559)
- [Aroclors co-treated with Hydrocarbons, Chlorinated co-treated with Hexachlorocyclohexane co-treated with Toxaphene co-treated with Chlordan] results in increased expression of EBNA1BP2 mRNA (PMID 37528559)
- [Aroclors co-treated with Hydrocarbons, Chlorinated co-treated with Hexachlorocyclohexane co-treated with Toxaphene co-treated with Chlordan] results in increased expression of EDEM1 mRNA (PMID 37528559)
- [Aroclors co-treated with Hydrocarbons, Chlorinated co-treated with Hexachlorocyclohexane co-treated with Toxaphene co-treated with Chlordan] results in increased expression of EFTUD2 mRNA (PMID 37528559)
- [Aroclors co-treated with Hydrocarbons, Chlorinated co-treated with Hexachlorocyclohexane co-treated with Toxaphene co-treated with Chlordan] results in increased expression of EIF2S2 mRNA (PMID 37528559)
- [Aroclors co-treated with Hydrocarbons, Chlorinated co-treated with Hexachlorocyclohexane co-treated with Toxaphene co-treated with Chlordan] results in increased expression of EIF2S3 mRNA (PMID 37528559)
- [Aroclors co-treated with Hydrocarbons, Chlorinated co-treated with Hexachlorocyclohexane co-treated with Toxaphene co-treated with Chlordan] results in increased expression of EIF3BA mRNA (PMID 37528559)
- [Aroclors co-treated with Hydrocarbons, Chlorinated co-treated with Hexachlorocyclohexane co-treated with Toxaphene co-treated with Chlordan] results in increased expression of EIF3J mRNA (PMID 37528559)
- [Aroclors co-treated with Hydrocarbons, Chlorinated co-treated with Hexachlorocyclohexane co-treated with Toxaphene co-treated with Chlordan] results in increased expression of EIF4A1A mRNA (PMID 37528559)
- [Aroclors co-treated with Hydrocarbons, Chlorinated co-treated with Hexachlorocyclohexane co-treated with Toxaphene co-treated with Chlordan] results in increased expression of EIF4E1C mRNA (PMID 37528559)
- [Aroclors co-treated with Hydrocarbons, Chlorinated co-treated with Hexachlorocyclohexane co-treated with Toxaphene co-treated with Chlordan] results in increased expression of EIF4G1A mRNA (PMID 37528559)
- [Aroclors co-treated with Hydrocarbons, Chlorinated co-treated with Hexachlorocyclohexane co-treated with Toxaphene co-treated with Chlordan] results in increased expression of EIF6 mRNA (PMID 37528559)
- [Aroclors co-treated with Hydrocarbons, Chlorinated co-treated with Hexachlorocyclohexane co-treated with Toxaphene co-treated with Chlordan] results in increased expression of ELA2 mRNA (PMID 37528559)
- [Aroclors co-treated with Hydrocarbons, Chlorinated co-treated with Hexachlorocyclohexane co-treated with Toxaphene co-treated with Chlordan] results in increased expression of ELA3L mRNA (PMID 37528559)
- [Aroclors co-treated with Hydrocarbons, Chlorinated co-treated with Hexachlorocyclohexane co-treated with Toxaphene co-treated with Chlordan] results in increased expression of EMC1 mRNA (PMID 37528559)
- [Aroclors co-treated with Hydrocarbons, Chlorinated co-treated with Hexachlorocyclohexane co-treated with Toxaphene co-treated with Chlordan] results in increased expression of EML2 mRNA (PMID 37528559)
- [Aroclors co-treated with Hydrocarbons, Chlorinated co-treated with Hexachlorocyclohexane co-treated with Toxaphene co-treated with Chlordan] results in increased expression of ENPP6 mRNA (PMID 37528559)
- [Aroclors co-treated with Hydrocarbons, Chlorinated co-treated with Hexachlorocyclohexane co-treated with Toxaphene co-treated with Chlordan] results in increased expression of ERGIC3 mRNA (PMID 37528559)
- [Aroclors co-treated with Hydrocarbons, Chlorinated co-treated with Hexachlorocyclohexane co-treated with Toxaphene co-treated with Chlordan] results in increased expression of ERO1B mRNA (PMID 37528559)
- [Aroclors co-treated with Hydrocarbons, Chlorinated co-treated with Hexachlorocyclohexane co-treated with Toxaphene co-treated with Chlordan] results in increased expression of ERP44 mRNA (PMID 37528559)
- [Aroclors co-treated with Hydrocarbons, Chlorinated co-treated with Hexachlorocyclohexane co-treated with Toxaphene co-treated with Chlordan] results in decreased expression of ESRP2 mRNA (PMID 37528559)
- [Aroclors co-treated with Hydrocarbons, Chlorinated co-treated with Hexachlorocyclohexane co-treated with Toxaphene co-treated with Chlordan] results in decreased expression of FAM149B1 mRNA (PMID 37528559)
- [Aroclors co-treated with Hydrocarbons, Chlorinated co-treated with Hexachlorocyclohexane co-treated with Toxaphene co-treated with Chlordan] results in decreased expression of FAM184AA mRNA (PMID 37528559)
- [Aroclors co-treated with Hydrocarbons, Chlorinated co-treated with Hexachlorocyclohexane co-treated with Toxaphene co-treated with Chlordan] results in increased expression of FAM49AL mRNA (PMID 37528559)
- [Aroclors co-treated with Hydrocarbons, Chlorinated co-treated with Hexachlorocyclohexane co-treated with Toxaphene co-treated with Chlordan] results in increased expression of FAM98A mRNA (PMID 37528559)
- [Aroclors co-treated with Hydrocarbons, Chlorinated co-treated with Hexachlorocyclohexane co-treated with Toxaphene co-treated with Chlordan] results in increased expression of FARSA mRNA (PMID 37528559)
- [Aroclors co-treated with Hydrocarbons, Chlorinated co-treated with Hexachlorocyclohexane co-treated with Toxaphene co-treated with Chlordan] results in decreased expression of FBF1 mRNA (PMID 37528559)
- [Aroclors co-treated with Hydrocarbons, Chlorinated co-treated with Hexachlorocyclohexane co-treated with Toxaphene co-treated with Chlordan] results in increased expression of FBL mRNA (PMID 37528559)
- [Aroclors co-treated with Hydrocarbons, Chlorinated co-treated with Hexachlorocyclohexane co-treated with Toxaphene co-treated with Chlordan] results in decreased expression of FCHO1 mRNA (PMID 37528559)
- [Aroclors co-treated with Hydrocarbons, Chlorinated co-treated with Hexachlorocyclohexane co-treated with Toxaphene co-treated with Chlordan] results in increased expression of FGD4A mRNA (PMID 37528559)
- [Aroclors co-treated with Hydrocarbons, Chlorinated co-treated with Hexachlorocyclohexane co-treated with Toxaphene co-treated with Chlordan] results in decreased expression of FGFR1A mRNA (PMID 37528559)
- [Aroclors co-treated with Hydrocarbons, Chlorinated co-treated with Hexachlorocyclohexane co-treated with Toxaphene co-treated with Chlordan] results in decreased expression of FIRRM mRNA (PMID 37528559)
- [Aroclors co-treated with Hydrocarbons, Chlorinated co-treated with Hexachlorocyclohexane co-treated with Toxaphene co-treated with Chlordan] results in increased expression of FLOT1B mRNA (PMID 37528559)
- [Aroclors co-treated with Hydrocarbons, Chlorinated co-treated with Hexachlorocyclohexane co-treated with Toxaphene co-treated with Chlordan] results in increased expression of FMNL2A mRNA (PMID 37528559)
